Glycan: (Gal)2 (GlcNAc)5 (LFuc)1 (Man)3 (Neu5Ac)1
KEGG glycan G03958

Properties:
* Mass: 2282.1
* Composition: (Gal)2 (GlcNAc)5 (LFuc)1 (Man)3 (Neu5Ac)1
